Pathway figure: The rerouting of glucose flux into the pentose phosphate pathway (PPP) due to oxidative stress
Paper: Untargeted Metabolic Profiling Cell-Based Approach of Pulmonary Artery Smooth Muscle Cells in Response to High Glucose and the Effect of the Antioxidant Vitamins D and E. Abdulwahab Alamri, et al. Metabolites. 2018 Dec;8(4):87. PMC6316736, F1

Caption: The rerouting of glucose flux into the pentose phosphate pathway (PPP) due to oxidative stress. Glycolysis was encouraged, while the activation of PPP by reactive oxygen species enhances the production of NADPH from NADP+.
